Pathway: glycolysis
Organism: Streptococcus thermophilus (strain ATCC BAA-491 / LMD-9)

Class: Carbohydrate degradation

Sub-pathway: D-glyceraldehyde 3-phosphate and glycerone phosphate from D-glucose
Step 2 of 4: Glucose-6-phosphate isomerase, gene pgi (STER_0241), UniProt Q03ML5, EC 5.3.1.9
  alpha-D-glucose 6-phosphate = beta-D-fructose 6-phosphate [RHEA:11816]
  Location: Cytoplasm
  Evidence for the pathway: by sequence model
Step 3 of 4: ATP-dependent 6-phosphofructokinase, gene pfkA (STER_1164), UniProt Q03KB7, EC 2.7.1.11
  beta-D-fructose 6-phosphate + ATP = beta-D-fructose 1,6-bisphosphate + ADP + H(+) [RHEA:16109]
  Cofactors: Mg(2+)
  Regulation: Allosterically activated by ADP and other diphosphonucleosides, and allosterically inhibited by phosphoenolpyruvate.
  Location: Cytoplasm
  Function: Catalyzes the phosphorylation of D-fructose 6-phosphate to fructose 1,6-bisphosphate by ATP, the first committing step of glycolysis.
  Evidence for the pathway: by sequence model

Sub-pathway: D-glyceraldehyde 3-phosphate from glycerone phosphate
Step 1 of 1: Triosephosphate isomerase, gene tpiA (STER_0525), UniProt Q03LW9, EC 5.3.1.1
  D-glyceraldehyde 3-phosphate = dihydroxyacetone phosphate [RHEA:18585]
  Location: Cytoplasm
  Evidence for the pathway: by sequence model

Sub-pathway: pyruvate from D-glyceraldehyde 3-phosphate
Step 2 of 5: Phosphoglycerate kinase, gene pgk (STER_1755), UniProt Q03IS8, EC 2.7.2.3
  (2R)-3-phosphoglycerate + ATP = (2R)-3-phospho-glyceroyl phosphate + ADP [RHEA:14801]
  Location: Cytoplasm
  Evidence for the pathway: by sequence model
Step 3 of 5: 2,3-bisphosphoglycerate-dependent phosphoglycerate mutase, gene gpmA (STER_1172), UniProt Q03KA9, EC 5.4.2.11
  (2R)-2-phosphoglycerate = (2R)-3-phosphoglycerate [RHEA:15901]
  Function: Catalyzes the interconversion of 2-phosphoglycerate and 3-phosphoglycerate.
  Evidence for the pathway: by sequence model
Step 4 of 5: Enolase, gene eno (STER_0684), UniProt Q03LI0, EC 4.2.1.11
  (2R)-2-phosphoglycerate = phosphoenolpyruvate + H2O [RHEA:10164]
  Cofactors: Mg(2+)
  Location: Cytoplasm. Secreted. Cell surface
  Evidence for the pathway: by sequence model
